microRNA: rno-miR-210-5p
Species: Rattus norvegicus
Database: miRTarBase
Content: experimentally tested microRNA to target interactions; genes are those of the organism named

Repressed targets with strong evidence (2):
- Tnfrsf21 (TNF receptor superfamily member 21): Luciferase reporter assay, qRT-PCR, Western blot; PMID 26244598
- Sidt2 (SID1 transmembrane family, member 2): Luciferase reporter assay, Western blotting, qRT-PCR, Flow cytometry (site CCGGGGUUGGUGGGAAGUGGCAA); PMID 37181031
